Histone deacetylase 3 (HDAC3, UniProt O15379)

Organism: Homo sapiens
EC: 3.5.1.98

Function
Responsible for the deacetylation of lysine residues on the N-terminal part of the core histones (H2A, H2B, H3 and H4). Histone deacetylation gives a tag for epigenetic repression and plays an important role in transcriptional regulation, cell cycle progression and developmental events. Histone deacetylases act via the formation of large multiprotein complexes. Probably participates in the regulation of transcription through its binding to the zinc-finger transcription factor YY1; increases YY1 repression activity. Required to repress transcription of the POU1F1 transcription factor

Reactions it takes part in
[RELA,NFKB1 Complex:an acetyl-[acp]] + Histone deacetylase 3 => RELA,NFKB1 Complex
[p300, CREB complex:NFKB1, RELA complex + acetyl] + Histone deacetylase 3 => NFKB1, RELA Complex
[p300, CREB complex:NFKB1, RELA complex + acetyl] + Histone deacetylase 3 => RELA,NFKB1 Complex